DNA-directed RNA polymerase III subunit RPC3 (gene POLR3C, UniProt Q9BUI4, HMDBP11924); also called RNA polymerase III subunit C3, DNA-directed RNA polymerase III subunit C, RNA polymerase III 62 kDa subunit, RPC62

Organism: Homo sapiens
Specific function: DNA-dependent RNA polymerase catalyzes the transcription of DNA into RNA using the four ribonucleoside triphosphates as substrates. Specific core component of RNA polymerase III which synthesizes small RNAs, such as 5S rRNA and tRNAs. May direct with other members of the subcomplex RNA Pol III binding to the TFIIIB-DNA complex via the interactions between TFIIIB and POLR3F. May be involved either in the recruitment and stabilization of the subcomplex within RNA polymerase III, or in stimulating catalytic functions of other subunits during initiation. Plays a key role in sensing and limiting infection by intracellular bacteria and DNA viruses. Acts as nuclear and cytosolic DNA sensor involved in innate immune response. Can sense non-self dsDNA that serves as template for transcription into dsRNA. The non-self RNA polymerase III transcripts, such as Epstein-Barr virus-encoded RNAs (EBERs) induce type I interferon and NF- Kappa-B through the RIG-I pathway.

Reactions:
reaction R00435 (experimental data)
reaction R00441 (experimental data)
reaction R00442 (experimental data)
reaction R00443 (experimental data)

Associated metabolites:
Adenosine triphosphate; Pyrophosphate; Guanosine triphosphate; Cytidine triphosphate; Uridine triphosphate

Pathways:
Cytosolic DNA-sensing pathway (map04623); Epstein-Barr virus infection (map05169); Purine metabolism (map00230); Pyrimidine metabolism (map00240); RNA polymerase (map03020)

Gene Ontology:
Biological process: regulation of transcription from RNA polymerase III promoter; positive regulation of innate immune response; transcription elongation from RNA polymerase III promoter; termination of RNA polymerase III transcription; positive regulation of interferon-beta production; innate immune response; defense response to virus
Cellular component: DNA-directed RNA polymerase III complex
Molecular function: DNA-directed RNA polymerase activity; DNA binding